Candidate Homo sapiens genes, from OCR of the figure and alias matching: AK3, IFIH1, GPI, HAVCR2, PARP14, HELB, HELZ2, LRP12, TLR4, TLR1, IFNAR1, RIGI, TYK2, CGAS, JAK2, INPP4A, IFNAR2, TLR9, MAVS, MYD88, STAT1, STAT2, TRAF3, FOSL1, TRAF6, IRF9, TBK1, RTP4, IRF3, CD40

Caption: IFN-I response and signaling pathways in malaria parasite infections. Parasite pathogen-associated molecular patterns (PAMPs) such as DNA and RNA are recognized by Toll-like receptors (TLRs) on the membrane of endosomes, including TLR7, TLR9, and possibly TLR8, and activate MYD88-TRAF6-IRF7 signaling cascade to stimulate production of IFN-Is. In the cytosol, parasite RNA is sensed by MDA5 (maybe RIG-I too) leading to the activation of MAVS-TBK1-IRF3 signaling and IFN-I production. Parasite DNA in the cytosol is sensed by cGAS, resulting in the activation of STING-TBK1-IRF3 signaling pathway to produce IFN-Is. On the cell surface, glycosylphosphatidylinositol (GPI) might be recognized by TLR4 and/or TLR1/2 that activates MYD88-TRAF6-IRF7 and TRIF-TBK1-IRF3 pathways to produce IFN-Is. Hemozoin (Hz) can form a complex with DNA and be recognized by TLR9 or with host fibrinogen and recognized by TLR4. Hz itself can also be sensed by NLR family pyrin domain containing 3 (NLRP3). However, recognition of Hz by these receptors mostly leads to the production of the proinflammatory cytokines. Many molecules (in light blue or light pink) are regulators that have been shown to inhibit IFN-I responses in vitro. The roles of CD40, FOSL1, MARCH1, and RTP4 in regulating IFN-I responses were further demonstrated in vivo during malaria parasite and/or viral (RTP4) infections. These regulators either can increase (CD40 in red) or decrease (FOSL1, MARCH1, and RTP4 in purple) IFN-I production through phosphorylation and/or ubiquitination of proteins in the IFN-I response pathways. The IFN-Is secreted by the cells bind to the IFNAR to activate the STAT1/STAT2-IRF9 pathway leading to transcription of ISGs that either directly act on parasites or modulate host immune responses. Infection of Ifnar1-/ - mice will affect downstream IFN-I signaling but may not influence (and possibly stimulate) IFN-Is production.
Paper: Type I Interferons and Malaria: A Double-Edge Sword Against a Complex Parasitic Disease. Xiao He, et al. Front Cell Infect Microbiol. 2020;10:594621. PMC7738626, Figure 2
Pathway figure: IFN-I response and signaling pathways in malaria parasite infections
